Spon1 (MGI:MGI:2385287)
GO-CAM causal activity model. Organism: Mus musculus.

Annotated activities:
- Spon1 has LBD domain binding; input Lrp8; occurs in neuron [physical interaction: PMID 16227578]
- Spon1 acts causally upstream of or within positive regulation of protein processing [direct assay: PMID 16227578]
- Spon1 acts causally upstream of or within positive regulation of protein binding (occurs in Lrp8) [direct assay: PMID 16227578]
- Spon1 acts causally upstream of or within positive regulation of amyloid precursor protein catabolic process (occurs in neuron) [direct assay: PMID 16227578]
- Spon1 acts causally upstream of or within positive regulation of protein binding (occurs in App) [direct assay: PMID 16227578]
- Spon1 acts causally upstream of or within negative regulation of amyloid-beta formation (occurs in neuron) [direct assay: PMID 16227578]
- Spon1 has protein binding; input App [physical interaction: PMID 16227578]